Modified Curcuminoid-Rich Extract Liposomal CRE-SDInhibits Osteoclastogenesis via the Canonical NFKB Signaling Pathway
Modified Curcuminoid-Rich Extract Liposomal CRE-SDInhibits Osteoclastogenesis via the Canonical NF-κB Signaling Pathway. Sompot Jantarawong, et al. Pharmaceutics. 2023 Sep;15(9):2248. PMC10537735, F10

The inhibitory effect of liposomal CRE-SD on osteoclastogenesis via the canonical NF-κB signaling pathway.

Text mining of the figure suggests these Homo sapiens genes: 100187907, CTSK, NFATC1
